A drug group

Class
- Cardiovascular agent

This drug group is Centrally-acting antiadrenergic.
KEGG drug group DG01738

Members
- Rauwolfia alkaloid
- D00198  Rescinnamine (JAN/INN)
- D00197  Reserpine (JP19/USP/INN)
- D05705  Rauwolfia serpentina (USP)
- D08194  Deserpidine (INN)
- D07166  Methoserpidine (INN)
- D07167  Bietaserpine (prop.INN)
- D01659  Syrosingopine (JAN/INN)
- D01950  Dimethylaminoethyl reserpilinate dihydrochloride (JAN)
- Methyldopa (levorotatory)
- D08205  Methyldopa (INN)
- D00405  Methyldopa (USP); Methyldopa hydrate (JP19)  <JP/US>
- Clonidine
- D00281  Clonidine (JAN/USP/INN)  <US>
- D00604  Clonidine hydrochloride (JP19/USP)  <JP/US>
- Guanfacine
- D08031  Guanfacine (INN)
- D00606  Guanfacine hydrochloride (JAN/USP)  <JP/US>
- D07168  Tolonidine (INN)
- D05087  Moxonidine (USAN/INN)
- D08482  Rilmenidine (INN)
- Guanabenz
- D04375  Guanabenz (USAN/INN)
- D00605  Guanabenz acetate (JP19/USP)  <JP>
